2,4,5,2',4',5'-hexachlorobiphenyl
organism not stated, Comparative Toxicogenomics Database, MeSH C014024

Effects on cell and tissue processes:
- 2,4,5,2',4',5'-hexachlorobiphenyl results in decreased cell death (PMID 26599974)
